EC 1.14.13.218: 5-methylphenazine-1-carboxylate 1-monooxygenase (BRENDA)
Reaction: 5-methylphenazine-1-carboxylate + NADH + O2 = pyocyanin + NAD+ + CO2 + H2O
Class: Oxidoreductases > Acting on paired donors, with incorporation or reduction of molecular oxygen > With NADH or NADPH as one donor, and incorporation of one atom of oxygen into the other donor
Synonyms: PA4217, phzS
MetaCyc pathways: pyocyanin biosynthesis

Mavrodi, D.V.; Bonsall, R.F.; Delaney, S.M.; Soule, M.J.; Phillips, G.; Thomashow, L.S. Functional analysis of genes for biosynthesis of pyocyanin and phenazine-1-carboxamide from Pseudomonas aeruginosa PAO1 (2001), J. Bacteriol., 183, 6454-6465.
Organisms: Pseudomonas aeruginosa
Protein: phzS (Q9HWG9)
Natural substrates and products: 5-methylphenazine-1-carboxylate + NADH + O2 -> pyocyanin + NAD+ + CO2 + H2O
Cofactors: FAD; NADH
Subunits: x * 43600, calculated from amino acid sequence
Molecular weight: 43600 Da (x * 43600, calculated from amino acid sequence)
Cloning: expressed in Escherichia coli BL21(DE3) cells
Names used: PA4217; phzS

Gohain, N.; Thomashow, L.S.; Mavrodi, D.V.; Blankenfeldt, W. The purification, crystallization and preliminary structural characterization of FAD-dependent monooxygenase PhzS, a phenazine-modifying enzyme from Pseudomonas aeruginosa (2006), Acta Crystallogr. Sect. F, 62, 989-992.
Organisms: Pseudomonas aeruginosa
Natural substrates and products: 5-methylphenazine-1-carboxylate + NADH + O2 -> pyocyanin + NAD+ + CO2 + H2O
Cofactors: FAD; NADH
Subunits: homodimer (2 * 43600, calculated from amino acid sequence)
Molecular weight: 43600 Da
Crystal structure: native and seleno-L-methionine-labelled enzyme, hanging drop vapor diffusion method, using 0.7-1.0 M lithium sulfate, 0.1 M sodium citrate pH 5.05.5, 0.5 M ammonium sulfate or 14-17% (w/v) PEG 10 000, 0.1 M ammonium acetate, 0.1 M Bis-Tris pH 5.5 and 23-26% (w/v) PEG 3350, 0.1 M Bis-Tris pH 5.8-6.0, 0.2 M ammonium sulfate
Cloning: expressed in Escherichia coli Rosetta pLysS cells
Purification: Ni-NTA affinity resin column chromatography and Superdex 200 gel filtration
Names used: phzS

Parsons, J.F.; Greenhagen, B.T.; Shi, K.; Calabrese, K.; Robinson, H.; Ladner, J.E. Structural and functional analysis of the pyocyanin biosynthetic protein PhzM from Pseudomonas aeruginosa (2007), Biochemistry, 46, 1821-1828.
Organisms: Pseudomonas aeruginosa
Protein: phzS (Q9HWG9)
Natural substrates and products: 5-methylphenazine-1-carboxylate + NADH + O2 -> pyocyanin + NAD+ + CO2 + H2O; additional information; comment, then products: phenazine-1-carboxylic acid is a poor substrate (not stated)
Substrates and products: 5-methylphenazine-1-carboxylate + NADH + O2 -> pyocyanin + NAD+ + CO2 + H2O; phenazine-1-carboxylic acid is a poor substrate; products: (not stated)
Cofactors: FAD; NADH
Subunits: x * 42650, laser light scattering; x * 43926, calculated from amino acid sequence
Cloning: expressed in Escherichia coli BL21(DE3)Gold cells
Names used: phzS

Greenhagen, B.T.; Shi, K.; Robinson, H.; Gamage, S.; Bera, A.K.; Ladner, J.E.; Parsons, J.F. Crystal structure of the pyocyanin biosynthetic protein PhzS (2008), Biochemistry, 47, 5281-5289.
Organisms: Pseudomonas aeruginosa
Protein: phzS (Q9HWG9)
Natural substrates and products: 5-methylphenazine-1-carboxylate + NADH + O2 -> pyocyanin + NAD+ + CO2 + H2O
Cofactors: FAD; NADH
Names used: phzS

Al-Hasnawy, H. Sequence analysis of novel genes in clinical and environmental Pseudomonas aeruginosa Iraqi isolates (2018), J. Pure Appl. Microbiol., 12, 29-40 .
Organisms: Pseudomonas aeruginosa
Natural substrates and products: 5-methylphenazine-1-carboxylate + NADH + O2 -> pyocyanin + NAD+ + CO2 + H2O
Substrates and products: 5-methylphenazine-1-carboxylate + NADH + O2 -> pyocyanin + NAD+ + CO2 + H2O
Variants: detection of mutations in these genes by sequencing. Pseudomonas isolates have 9 mutations in 8 Iraqi isolates in the phzS gene. It is proposed that the mutations have no role in the pathogenesis
Names used: phzS
Organism: isolates are recovered from clinical and environmental sources